# secreted enzyme
Organism: Homo sapiens
Source: HGNC, functional category of intercellular communication

Members (84):
1. ADAMTS1, ADAMTS10, ADAMTS12, ADAMTS13, ADAMTS14, ADAMTS15, ADAMTS16, ADAMTS17, ADAMTS18, ADAMTS19, ADAMTS2, ADAMTS20, ADAMTS3, ADAMTS4, ADAMTS5, ADAMTS6, ADAMTS7, ADAMTS8, ADAMTS9, ADAMTSL1, ADAMTSL2, ADAMTSL3, ADAMTSL4, ADAMTSL5, AZU1, CFD, CMA1, CTSG, ELANE, ENDOU, GZMA, GZMB, GZMH, GZMK, GZMM, HPSE, HPSE2, HTRA1, KLK11, KLK4, KLK6, KLK7, KLK8, MASP1, PAPLN, PON1, PON2, PON3, PRSS1, PRSS12
2. PRSS2, PRSS22, PRSS23, PRSS27, PRSS29P, PRSS3, PRSS33, PRSS35, PRSS36, PRSS37, PRSS38, PRSS45P, PRSS46P, PRSS47P, PRSS48, PRSS53, PRSS54, PRSS56, PRSS57, PRSS58, PRSS8, PRTN3, RNASE1, RNASE10, RNASE11, RNASE12, RNASE13, RNASE3, RNASE4, RNASE6, RNASE7, RNASE8, RNASE9, THSD4